A KEGG ortholog group

## Functional classification
KEGG Orthology (KO) > Brite Hierarchies > Protein families: metabolism > Protein phosphatases and associated proteins
Protein phosphatases and associated proteins > Protein serine/threonine phosphatases > Phosphoprotein phosphatases (PPPs) > Protein phosphatase-1 > PP1-interacting proteins (PIPs)

Name of this ortholog: protein phosphatase 1 regulatory subunit 14C
KEGG ortholog K17556
Symbol: PPP1R14C, KEPI

## Genes in model organisms
Homo sapiens (human): PPP1R14C
Mus musculus (house mouse): Ppp1r14c
Rattus norvegicus (rat): Ppp1r14c
Danio rerio (zebrafish): ppp1r14c

## Cross-references
GO: 0004864

## References
Erdodi F et al. Phosphorylation of protein phosphatase type-1 inhibitory proteins by integrin-linked kinase and cyclic nucleotide-dependent protein kinases. Biochem Biophys Res Commun 306:382-7 (2003) PMID:12804574
Liu QR et al. KEPI, a PKC-dependent protein phosphatase 1 inhibitor regulated by morphine. J Biol Chem 277:13312-20 (2002) PMID:11812771
